# DNA import protein CedA
KEGG ortholog K25504
Symbol: cedA

Functional classification
KEGG Orthology (KO) > Brite Hierarchies > Protein families: signaling and cellular processes > Transporters
Transporters > Other transporters > Others

Cross-references
TC: 9.A.53.1

References
van Wolferen M et al. The archaeal Ced system imports DNA. Proc Natl Acad Sci U S A 113:2496-501 (2016) doi:10.1073/pnas.1513740113
